Caption: Metabolic pathway enrichment(A) MRN of enriched metabolic pathways (p < 0.05 by hypergeometric distribution) and the 19 intestinal promoters. Promoters are represented as gray rectangles, and enriched pathways as color-coded ovals. Orange edges indicate repressing interactions (fluorescence up), blue edges indicate activating interactions (fluorescence down), and black edges indicate mixed fluorescence. K-out indicates the number of promoters regulated by each pathway. Related to .(B) Examples of four promoter-pathway networks. The connected rings start at level 1 (smaller ring) and go inward to level 4 (larger ring, closest to the promoter). Within the levels, the same pathways use the same color code. Enriched pathways (p < 0.05 by hypergeometric distribution) are indicated by filled ovals and non-enriched pathways (p > 0.05) are indicated by empty ovals. Related to for additional promoter networks.(C) Examples of two pathway-promoter networks. Pathways are colored as in (B). Related to for additional enriched pathway networks.
Paper: A metabolic regulatory network for the Caenorhabditis elegans intestine. Sushila Bhattacharya, et al. iScience. 2022 Aug 19;25(8):104688. PMC9283940, F2
Pathway figure: Metabolic regulatory network for the Caenorhabditis elegans intestine
